probable quinone oxidoreductase (PA2680)

Organism: Pseudomonas aeruginosa PAO1
Location: Cytoplasmic
General function: oxidation-reduction process
Specific function: zinc ion binding, oxidoreductase activity

Reactions:
NADH-P-OR-NOP + Hydrogen ion + Quinones => Reduced-Quinones + NAD-P-OR-NOP

Gene Ontology:
Function: zinc ion binding; oxidoreductase activity
Process: oxidation-reduction process